C14-C15 dihydroxyl sativene biosynthetic gene cluster (FunBGCs FBGC00695)

Organism: Fusarium marophilum CGMCC 3.4487
Core enzymes: TC (Tri5)

Genes, in cluster order
- fmsatA (WRP99004.1; 320 aa, +): terpene synthase FmSatA
- fmsatB (WRP99003.1; 506 aa, +): cytochrome P450 monooxygenase FmSatB

References: PMID 38174895, doi:10.1021/acs.orglett.3c04005